RHEA:64380: phytyl diphosphate + 3 A = (2E,6E,10E)-geranylgeranyl diphosphate + 3 AH2

Left side:
- phytyl diphosphate [phytyl diphosphate(3−)]: CHEBI:75434; formula C20H39O7P2, charge -3; SMILES C/C(=C\COP(=O)([O-])OP(=O)([O-])[O-])CCC[C@H](C)CCC[C@H](C)CCCC(C)C
- 3 x A [hydrogen acceptor]: CHEBI:13193; formula R, charge 0; SMILES *
Right side:
- (2E,6E,10E)-geranylgeranyl diphosphate [2-trans,6-trans,10-trans-geranylgeranyl diphosphate(3−)]: CHEBI:58756; formula C20H33O7P2, charge -3; SMILES CC(C)=CCC/C(C)=C/CC/C(C)=C/CC/C(C)=C/COP(=O)([O-])OP(=O)([O-])[O-]
- 3 x AH2 [hydrogen donor]: CHEBI:17499; formula H2R, charge 0; SMILES [H]*[H]
Reaction SMILES (left to right): C/C(=C\COP(=O)([O-])OP(=O)([O-])[O-])CCC[C@H](C)CCC[C@H](C)CCCC(C)C.*.*.*>>CC(C)=CCC/C(C)=C/CC/C(C)=C/CC/C(C)=C/COP(=O)([O-])OP(=O)([O-])[O-].[H]*[H].[H]*[H].[H]*[H]
Status: approved, chemically balanced.

Enzymes curated in Swiss-Prot (1 proteins, 1 organisms):
- Sulfolobus acidocaldarius (strain ATCC 33909 / DSM 639 / JCM 8929 / NBRC 15157 / NCIMB 11770): Saci_0986, Digeranylgeranylglycerophospholipid reductase (Q4JA33; physiological direction right-to-left; experimental; PMID:18375567, PMID:24954619)

Literature: PMID:18375567, PMID:24954619
